OptFlux repository model Nmb_iTM560: Transport, Inner Membrane
Organism: an organism that the file does not name
103 reactions and 43 genes.
The model file names no subsystems; reactions are grouped by the subsystem or pathway that their identifiers have in BiGG, VMH, KEGG or MetaCyc, so a group may be only a fragment of its pathway.

- 1,2-Diacyl-sn-glycerol (didodecanoyl, n-C12:0) [periplasm] → 1,2-Diacyl-sn-glycerol (didodecanoyl, n-C12:0) [cytosol]. 1,2 diacylglycerol transport via flipping (periplasm to cytoplasm, n-C12:0), encoded by Sgene.
- 1,2-Diacyl-sn-glycerol (ditetradecanoyl, n-C14:0) [periplasm] → 1,2-Diacyl-sn-glycerol (ditetradecanoyl, n-C14:0) [cytosol]. 1,2 diacylglycerol transport via flipping (periplasm to cytoplasm, n-C14:0), encoded by Sgene.
- 1,2-Diacyl-sn-glycerol (ditetradec-7-enoyl, n-C14:1) [periplasm] → 1,2-Diacyl-sn-glycerol (ditetradec-7-enoyl, n-C14:1) [cytosol]. 1,2 diacylglycerol transport via flipping (periplasm to cytoplasm, n-C14:1), encoded by Sgene.
- 1,2-Diacyl-sn-glycerol (dihexadecanoyl, n-C16:0) [periplasm] → 1,2-Diacyl-sn-glycerol (dihexadecanoyl, n-C16:0) [cytosol]. 1,2 diacylglycerol transport via flipping (periplasm to cytoplasm, n-C16:0), encoded by Sgene.
- 1,2-Diacyl-sn-glycerol (dihexadec-9-enoyl, n-C16:1) [periplasm] → 1,2-Diacyl-sn-glycerol (dihexadec-9-enoyl, n-C16:1) [cytosol]. 1,2 diacylglycerol transport via flipping (periplasm to cytoplasm, n-C16:1), encoded by Sgene.
- 1,2-Diacyl-sn-glycerol (dioctadecanoyl, n-C18:0) [periplasm] → 1,2-Diacyl-sn-glycerol (dioctadecanoyl, n-C18:0) [cytosol]. 1,2 diacylglycerol transport via flipping (periplasm to cytoplasm, n-C18:0), encoded by Sgene.
- 1,2-Diacyl-sn-glycerol (dioctadec-11-enoyl, n-C18:1) [periplasm] → 1,2-Diacyl-sn-glycerol (dioctadec-11-enoyl, n-C18:1) [cytosol]. 1,2 diacylglycerol transport via flipping (periplasm to cytoplasm, n-C18:1), encoded by Sgene.
- 2-dodecanoyl-sn-glycerol 3-phosphate [periplasm] → 2-dodecanoyl-sn-glycerol 3-phosphate [cytosol]. 2-Acyl-sn-glycero-3-phosphatidate (n-C12:0) transporter via facilitated diffusion (periplasm), encoded by NMB0319 and NMB0182.
- 2-tetradecanoyl-sn-glycerol 3-phosphate [periplasm] → 2-tetradecanoyl-sn-glycerol 3-phosphate [cytosol]. 2-Acyl-sn-glycero-3-phosphatidate (n-C14:0) transporter via facilitated diffusion (periplasm), encoded by NMB0319 and NMB0182.
- 2-tetradec-7-enoyl-sn-glycerol 3-phosphate [periplasm] → 2-tetradec-7-enoyl-sn-glycerol 3-phosphate [cytosol]. 2-Acyl-sn-glycero-3-phosphatidate (n-C14:1) transporter via facilitated diffusion (periplasm), encoded by NMB0319 and NMB0182.
- 2-hexadecanoyl-sn-glycerol 3-phosphate [periplasm] → 2-hexadecanoyl-sn-glycerol 3-phosphate [cytosol]. 2-Acyl-sn-glycero-3-phosphatidate (n-C16:0) transporter via facilitated diffusion (periplasm), encoded by NMB0319 and NMB0182.
- 2hdect9g3p [periplasm] → 2hdect9g3p [cytosol]. 2-Acyl-sn-glycero-3-phosphatidate (n-C16:1) transporter via facilitated diffusion (periplasm), encoded by NMB0319 and NMB0182.
- 2-octadecanoyl-sn-glycerol 3-phosphate [periplasm] → 2-octadecanoyl-sn-glycerol 3-phosphate [cytosol]. 2-Acyl-sn-glycero-3-phosphatidate (n-C18:0) transporter via facilitated diffusion (periplasm), encoded by NMB0319 and NMB0182.
- 2odec7eg3p [periplasm] → 2odec7eg3p [cytosol]. 2-Acyl-sn-glycero-3-phosphatidate (n-C18:1) transporter via facilitated diffusion (periplasm), encoded by NMB0319 and NMB0182.
- 2-Acyl-sn-glycero-3-phosphoethanolamine (n-C12:0) [periplasm] → 2-Acyl-sn-glycero-3-phosphoethanolamine (n-C12:0) [cytosol]. 2-Acyl-sn-glycero-3-phosphoethanolamine (n-C12:0) transporter via facilitated diffusion (periplasm), encoded by NMB0319 and NMB0182.
- 2-Acyl-sn-glycero-3-phosphoethanolamine (n-C14:0) [periplasm] → 2-Acyl-sn-glycero-3-phosphoethanolamine (n-C14:0) [cytosol]. 2-Acyl-sn-glycero-3-phosphoethanolamine (n-C14:0) transporter via facilitated diffusion (periplasm), encoded by NMB0319 and NMB0182.
- 2-Acyl-sn-glycero-3-phosphoethanolamine (n-C14:1) [periplasm] → 2-Acyl-sn-glycero-3-phosphoethanolamine (n-C14:1) [cytosol]. 2-Acyl-sn-glycero-3-phosphoethanolamine (n-C14:1) transporter via facilitated diffusion (periplasm), encoded by NMB0319 and NMB0182.
- 2-Acyl-sn-glycero-3-phosphoethanolamine (n-C16:0) [periplasm] → 2-Acyl-sn-glycero-3-phosphoethanolamine (n-C16:0) [cytosol]. 2-Acyl-sn-glycero-3-phosphoethanolamine (n-C16:0) transporter via facilitated diffusion (periplasm), encoded by NMB0319 and NMB0182.
- 2-Acyl-sn-glycero-3-phosphoethanolamine (n-C16:1) [periplasm] → 2-Acyl-sn-glycero-3-phosphoethanolamine (n-C16:1) [cytosol]. 2-Acyl-sn-glycero-3-phosphoethanolamine (n-C16:1) transporter via facilitated diffusion (periplasm), encoded by NMB0319 and NMB0182.
- 2-Acyl-sn-glycero-3-phosphoethanolamine (n-C18:0) [periplasm] → 2-Acyl-sn-glycero-3-phosphoethanolamine (n-C18:0) [cytosol]. 2-Acyl-sn-glycero-3-phosphoethanolamine (n-C18:0) transporter via facilitated diffusion (periplasm), encoded by NMB0319 and NMB0182.
- 2-Acyl-sn-glycero-3-phosphoglycerol (n-C12:0) [periplasm] → 2-Acyl-sn-glycero-3-phosphoglycerol (n-C12:0) [cytosol]. 2-Acyl-sn-glycero-3-phosphoglycerol (n-C12:0) transporter via facilitated diffusion (periplasm), encoded by NMB0319 and NMB0182.
- 2-Acyl-sn-glycero-3-phosphoglycerol (n-C14:0) [periplasm] → 2-Acyl-sn-glycero-3-phosphoglycerol (n-C14:0) [cytosol]. 2-Acyl-sn-glycero-3-phosphoglycerol (n-C14:0) transporter via facilitated diffusion (periplasm), encoded by NMB0319 and NMB0182.
- 2-Acyl-sn-glycero-3-phosphoglycerol (n-C14:1) [periplasm] → 2-Acyl-sn-glycero-3-phosphoglycerol (n-C14:1) [cytosol]. 2-Acyl-sn-glycero-3-phosphoglycerol (n-C14:1) transporter via facilitated diffusion (periplasm), encoded by NMB0319 and NMB0182.
- 2-Acyl-sn-glycero-3-phosphoglycerol (n-C16:0) [periplasm] → 2-Acyl-sn-glycero-3-phosphoglycerol (n-C16:0) [cytosol]. 2-Acyl-sn-glycero-3-phosphoglycerol (n-C16:0) transporter via facilitated diffusion (periplasm), encoded by NMB0319 and NMB0182.
- 2-Acyl-sn-glycero-3-phosphoglycerol (n-C16:1) [periplasm] → 2-Acyl-sn-glycero-3-phosphoglycerol (n-C16:1) [cytosol]. 2-Acyl-sn-glycero-3-phosphoglycerol (n-C16:1) transporter via facilitated diffusion (periplasm), encoded by NMB0319 and NMB0182.
- 2-Acyl-sn-glycero-3-phosphoglycerol (n-C18:0) [periplasm] → 2-Acyl-sn-glycero-3-phosphoglycerol (n-C18:0) [cytosol]. 2-Acyl-sn-glycero-3-phosphoglycerol (n-C18:0) transporter via facilitated diffusion (periplasm), encoded by NMB0319 and NMB0182.
- Acetaldehyde [periplasm] ⇌ Acetaldehyde [cytosol]. Acetaldehyde reversible transport (periplasm), encoded by Orphan.
- Acetate [periplasm] + H+ [periplasm] ⇌ Acetate [cytosol] + H+ [cytosol]. Acetate reversible transport via proton symport (periplasm), encoded by Orphan.
- Adenine [periplasm] + H+ [periplasm] ⇌ Adenine [cytosol] + H+ [cytosol]. Adenine transport via proton symport (reversible) (periplasm), encoded by NMB2067.
- ATP C10H12N5O13P3 [cytosol] + L-Alanine [periplasm] + H2O [cytosol] → ADP C10H12N5O10P2 [cytosol] + L-Alanine [cytosol] + H+ [cytosol] + Phosphate [cytosol]. L-alanine transport via ABC system (periplasm), encoded by (NMB0789 and NMB0788 and NMB0787) or (NMB1509 and NMB0696 and NMB1612).
- L-Alanine [periplasm] + Sodium [periplasm] → L-Alanine [cytosol] + Sodium [cytosol]. L-alanine transport in via proton symport (periplasm), encoded by NMB0177 or NMB0194 or NMB1647 or NMB2133.
- L-Arginine [periplasm] + ATP C10H12N5O13P3 [cytosol] + H2O [cytosol] → ADP C10H12N5O10P2 [cytosol] + L-Arginine [cytosol] + H+ [cytosol] + Phosphate [cytosol]. L-arginine transport via ABC system (periplasm) (EC 3.6.3.21), encoded by (NMB0789 and NMB0788 and NMB0787) or (NMB1509 and NMB0696 and NMB1612).
- L-Arginine [periplasm] + Sodium [periplasm] ⇌ L-Arginine [cytosol] + Sodium [cytosol]. L lysine transport in via proton symport  periplasm, encoded by NMB2133.
- L-Ascorbate [periplasm] + Phosphoenolpyruvate [cytosol] → L-ascorbate-6-phosphate [cytosol] + Pyruvate [cytosol]. L-ascorbate transport via PEP:Pyr PTS (periplasm), encoded by NMB2045 and NMB2044 and NMB0736.
- L-Asparagine [periplasm] + ATP C10H12N5O13P3 [cytosol] + H2O [cytosol] → ADP C10H12N5O10P2 [cytosol] + L-Asparagine [cytosol] + H+ [cytosol] + Phosphate [cytosol]. L-asparagine transport via ABC system (periplasm), encoded by (NMB0789 and NMB0788 and NMB0787) or (NMB1509 and NMB0696 and NMB1612).
- L-Aspartate [periplasm] + ATP C10H12N5O13P3 [cytosol] + H2O [cytosol] → ADP C10H12N5O10P2 [cytosol] + L-Aspartate [cytosol] + H+ [cytosol] + Phosphate [cytosol]. L-aspartate transport via ABC system (periplasm) (EC 3.6.3.21), encoded by (NMB0789 and NMB0788 and NMB0787) or (NMB1509 and NMB0696 and NMB1612).
- L-Aspartate [periplasm] + Sodium [periplasm] → L-Aspartate [cytosol] + Sodium [cytosol]. L-aspartate transport in via proton symport (periplasm), encoded by NMB0792 or NMB2133.
- Choline C5H14NO [periplasm] + H+ [periplasm] → Choline C5H14NO [cytosol] + H+ [cytosol]. Choline transport via proton symport (periplasm), encoded by NMB1277.
- CO2 [periplasm] ⇌ CO2 [cytosol]. CO2 transporter via diffusion (periplasm), encoded by Sgene.
- Cytosine [periplasm] + H+ [periplasm] → Cytosine [cytosol] + H+ [cytosol]. Cytosine transport in via proton symport (periplasm), encoded by NMB2067.
- ATP C10H12N5O13P3 [cytosol] + L-Cysteine [periplasm] + H2O [cytosol] → ADP C10H12N5O10P2 [cytosol] + L-Cysteine [cytosol] + H+ [cytosol] + Phosphate [cytosol]. L-cysteine uptake via ABC system (periplasm) (EC 3.6.3.21), encoded by (NMB0789 and NMB0788 and NMB0787) or (NMB1509 and NMB0696 and NMB1612).
- Ethanol [periplasm] + H+ [periplasm] ⇌ Ethanol [cytosol] + H+ [cytosol]. Ethanol reversible transport via proton symport (periplasm), encoded by Orphan.
- Formaldehyde [periplasm] ⇌ Formaldehyde [cytosol]. Formaldehyde transport via diffusion (periplasm), encoded by Orphan.
- D-Fructose [periplasm] + Phosphoenolpyruvate [cytosol] → D-Fructose 6-phosphate [cytosol] + Pyruvate [cytosol]. Fructose transport via PEP:Pyr PTS (f6p generating) (periplasm), encoded by NMB0736 and NMB2045 and NMB2044.
- D-Galactose [periplasm] + H+ [periplasm] → D-Galactose [cytosol] + H+ [cytosol]. D-galactose transport in via proton symport (periplasm), encoded by NMB0388 or NMB0535.
- D-Gluconate [periplasm] + H+ [periplasm] ⇌ D-Gluconate [cytosol] + H+ [cytosol]. D-gluconate transport via proton symport, reversible (periplasm), encoded by NMB2027 or NMB2064.
- Phosphoenolpyruvate [cytosol] + D-Glucose [periplasm] → D-Glucose 6-phosphate [cytosol] + Pyruvate [cytosol]. D-glucose transport via PEP:Pyr PTS (periplasm), encoded by NMB0736 and NMB2045 and NMB2044.
- ATP C10H12N5O13P3 [cytosol] + L-Glutamine [periplasm] + H2O [cytosol] → ADP C10H12N5O10P2 [cytosol] + L-Glutamine [cytosol] + H+ [cytosol] + Phosphate [cytosol]. L-glutamine transport via ABC system (periplasm) (EC 3.6.3.21), encoded by (NMB0789 and NMB0788 and NMB0787) or (NMB1509 and NMB0696 and NMB1612).
- ATP C10H12N5O13P3 [cytosol] + L-Glutamate [periplasm] + H2O [cytosol] → ADP C10H12N5O10P2 [cytosol] + L-Glutamate [cytosol] + H+ [cytosol] + Phosphate [cytosol]. L-glutamate transport via ABC system (periplasm) (EC 3.6.3.21), encoded by (NMB0789 and NMB0788 and NMB0787) or (NMB1509 and NMB0696 and NMB1612).
- Glycine betaine [periplasm] + H+ [periplasm] → Glycine betaine [cytosol] + H+ [cytosol]. Glycine betaine transport via proton symport (periplasm), encoded by NMB1277.
- Glycolate C2H3O3 [periplasm] + H+ [periplasm] ⇌ Glycolate C2H3O3 [cytosol] + H+ [cytosol]. Glycolate transport via proton symport, reversible (periplasm), encoded by NMB0543.
- Glycerol [cytosol] ⇌ Glycerol [periplasm]. Glycerol transport via channel (periplasm), encoded by Orphan.
- Glycine [periplasm] + Sodium [periplasm] → Glycine [cytosol] + Sodium [cytosol]. Glycine transport in via proton symport (periplasm), encoded by NMB0177 or NMB0194 or NMB1647.
- Guanine [periplasm] + H+ [periplasm] → Guanine [cytosol] + H+ [cytosol]. Guanine transport in via proton symport (periplasm), encoded by NMB2067.
- H2O [periplasm] ⇌ H2O [cytosol]. H2O transport via diffusion (periplasm), encoded by Sgene.
- Hydrogen sulfide [cytosol] → Hydrogen sulfide [periplasm]. H2s transport (periplasm), encoded by Orphan.
- Hydrogen [periplasm] ⇌ Hydrogen [cytosol]. Hydrogen transport diffusion (periplasm), encoded by Sgene.
- ATP C10H12N5O13P3 [cytosol] + H2O [cytosol] + L-Histidine [periplasm] → ADP C10H12N5O10P2 [cytosol] + H+ [cytosol] + L-Histidine [cytosol] + Phosphate [cytosol]. L-histidine transport via ABC system (periplasm) (EC 3.6.3.21), encoded by (NMB0789 and NMB0788 and NMB0787) or (NMB1509 and NMB0696 and NMB1612).
- Hypoxanthine [periplasm] + H+ [periplasm] ⇌ Hypoxanthine [cytosol] + H+ [cytosol]. Hypoxanthine transport (periplasm), encoded by NMB2067.
- ATP C10H12N5O13P3 [cytosol] + L-Isoleucine [periplasm] + H2O [cytosol] → ADP C10H12N5O10P2 [cytosol] + L-Isoleucine [cytosol] + H+ [cytosol] + Phosphate [cytosol]. L-isoleucine transport via ABC system (periplasm), encoded by (NMB0789 and NMB0788 and NMB0787) or (NMB1509 and NMB0696 and NMB1612).
- L-Isoleucine [periplasm] + Sodium [periplasm] ⇌ L-Isoleucine [cytosol] + Sodium [cytosol]. L-isoleucine transport out via proton antiport (periplasm), encoded by NMB2133.
- ATP C10H12N5O13P3 [cytosol] + L-Leucine [periplasm] + H2O [cytosol] → ADP C10H12N5O10P2 [cytosol] + L-Leucine [cytosol] + H+ [cytosol] + Phosphate [cytosol]. L-leucine transport via ABC system (periplasm), encoded by (NMB0789 and NMB0788 and NMB0787) or (NMB1509 and NMB0696 and NMB1612).
- L-Leucine [periplasm] + Sodium [periplasm] ⇌ L-Leucine [cytosol] + Sodium [cytosol]. L-leucine transport out via proton antiport (periplasm), encoded by NMB2133.
- ATP C10H12N5O13P3 [cytosol] + L-Lysine [periplasm] + H2O [cytosol] → ADP C10H12N5O10P2 [cytosol] + L-Lysine [cytosol] + H+ [cytosol] + Phosphate [cytosol]. L-lysine transport via ABC system (periplasm) (EC 3.6.3.21), encoded by (NMB0789 and NMB0788 and NMB0787) or (NMB1509 and NMB0696 and NMB1612).
- L-Lysine [periplasm] + Sodium [periplasm] ⇌ L-Lysine [cytosol] + Sodium [cytosol]. L-lysine transport in via proton symport (periplasm), encoded by NMB2133.
- Phosphoenolpyruvate [cytosol] + Maltose C12H22O11 [periplasm] → Maltose 6'-phosphate [cytosol] + Pyruvate [cytosol]. Maltose transport via PEP:Pyr PTS (periplasm), encoded by NMB0736 and NMB2045 and NMB2044.
- D-Mannose [periplasm] + Phosphoenolpyruvate [cytosol] → D-Mannose 6-phosphate [cytosol] + Pyruvate [cytosol]. D-mannose transport via PEP:Pyr PTS (periplasm), encoded by (NMB2046 or NMB0736) and NMB2045 and NMB2044.
- ATP C10H12N5O13P3 [cytosol] + H2O [cytosol] + D-Methionine [periplasm] → ADP C10H12N5O10P2 [cytosol] + H+ [cytosol] + D-Methionine [cytosol] + Phosphate [cytosol]. D-methionine transport via ABC system (periplasm), encoded by NMB1946 and NMB1947 and NMB1948.
- H+ [periplasm] + Manganese [periplasm] → H+ [cytosol] + Manganese [cytosol]. Manganese (Mn+2) transport in via proton symport (periplasm), encoded by NMB0227.
- ATP C10H12N5O13P3 [cytosol] + H2O [cytosol] + Ornithine [periplasm] → ADP C10H12N5O10P2 [cytosol] + H+ [cytosol] + Ornithine [cytosol] + Phosphate [cytosol]. Ornithine transport via ABC system (periplasm) (EC 3.6.3.21), encoded by (NMB0789 and NMB0788 and NMB0787) or (NMB1509 and NMB0696 and NMB1612).
- 1,2-didodecanoyl-sn-glycerol 3-phosphate [cytosol] + H2O [cytosol] + ATP C10H12N5O13P3 [cytosol] → 1,2-didodecanoyl-sn-glycerol 3-phosphate [periplasm] + Phosphate [cytosol] + H+ [cytosol] + ADP C10H12N5O10P2 [cytosol]. Phosphatidate transport via ABC system (n-C12:0, periplasm), encoded by NMB0319 and NMB0182.
- ATP C10H12N5O13P3 [cytosol] + H2O [cytosol] + 1,2-ditetradecanoyl-sn-glycerol 3-phosphate [cytosol] → ADP C10H12N5O10P2 [cytosol] + H+ [cytosol] + 1,2-ditetradecanoyl-sn-glycerol 3-phosphate [periplasm] + Phosphate [cytosol]. Phosphatidate transport via ABC system (n-C14:0, periplasm), encoded by NMB0319 and NMB0182.
- H2O [cytosol] + ATP C10H12N5O13P3 [cytosol] + 1,2-ditetradec-7-enoyl-sn-glycerol 3-phosphate [cytosol] → Phosphate [cytosol] + ADP C10H12N5O10P2 [cytosol] + H+ [cytosol] + 1,2-ditetradec-7-enoyl-sn-glycerol 3-phosphate [periplasm]. Phosphatidate transport via ABC system (n-C14:1, periplasm), encoded by NMB0319 and NMB0182.
- ATP C10H12N5O13P3 [cytosol] + H2O [cytosol] + 1,2-dihexadecanoyl-sn-glycerol 3-phosphate [cytosol] → Phosphate [cytosol] + ADP C10H12N5O10P2 [cytosol] + H+ [cytosol] + 1,2-dihexadecanoyl-sn-glycerol 3-phosphate [periplasm]. Phosphatidate transport via ABC system (n-C16:0, periplasm), encoded by NMB0319 and NMB0182.
- 1,2-dioctadecanoyl-sn-glycerol 3-phosphate [cytosol] + H2O [cytosol] + ATP C10H12N5O13P3 [cytosol] → 1,2-dioctadecanoyl-sn-glycerol 3-phosphate [periplasm] + Phosphate [cytosol] + H+ [cytosol] + ADP C10H12N5O10P2 [cytosol]. Phosphatidate transport via ABC system (n-C18:0, periplasm), encoded by NMB0319 and NMB0182.
- Phosphatidylethanolamine (didodecanoyl, n-C12:0) [cytosol] + H2O [cytosol] + ATP C10H12N5O13P3 [cytosol] → Phosphate [cytosol] + Phosphatidylethanolamine (didodecanoyl, n-C12:0) [periplasm] + H+ [cytosol] + ADP C10H12N5O10P2 [cytosol]. Phosphatidylethanolamine transport via ABC system (n-C12:0, periplasm), encoded by NMB0319 and NMB0182.
- ATP C10H12N5O13P3 [cytosol] + H2O [cytosol] + Phosphatidylethanolamine (ditetradecanoyl, n-C14:0) [cytosol] → ADP C10H12N5O10P2 [cytosol] + H+ [cytosol] + Phosphatidylethanolamine (ditetradecanoyl, n-C14:0) [periplasm] + Phosphate [cytosol]. Phosphatidylethanolamine transport via ABC system (n-C14:0, periplasm), encoded by NMB0319 and NMB0182.
- H2O [cytosol] + Phosphatidylethanolamine (ditetradec-7-enoyl, n-C14:1) [cytosol] + ATP C10H12N5O13P3 [cytosol] → Phosphate [cytosol] + H+ [cytosol] + Phosphatidylethanolamine (ditetradec-7-enoyl, n-C14:1) [periplasm] + ADP C10H12N5O10P2 [cytosol]. Phosphatidylethanolamine transport via ABC system (n-C14:1, periplasm), encoded by NMB0319 and NMB0182.
- Phosphatidylethanolamine (dihexadecanoyl, n-C16:0) [cytosol] + H2O [cytosol] + ATP C10H12N5O13P3 [cytosol] → Phosphate [cytosol] + Phosphatidylethanolamine (dihexadecanoyl, n-C16:0) [periplasm] + H+ [cytosol] + ADP C10H12N5O10P2 [cytosol]. Phosphatidylethanolamine transport via ABC system (n-C16:0, periplasm), encoded by NMB0319 and NMB0182.
- Phosphatidylethanolamine (dioctadecanoyl, n-C18:0) [cytosol] + H2O [cytosol] + ATP C10H12N5O13P3 [cytosol] → Phosphate [cytosol] + Phosphatidylethanolamine (dioctadecanoyl, n-C18:0) [periplasm] + H+ [cytosol] + ADP C10H12N5O10P2 [cytosol]. Phosphatidylethanolamine transport via ABC system (n-C18:0, periplasm), encoded by NMB0319 and NMB0182.
- Phosphatidylglycerol (didodecanoyl, n-C12:0) [cytosol] + H2O [cytosol] + ATP C10H12N5O13P3 [cytosol] → Phosphatidylglycerol (didodecanoyl, n-C12:0) [periplasm] + Phosphate [cytosol] + H+ [cytosol] + ADP C10H12N5O10P2 [cytosol]. Phosphatidylglycerol transport via ABC system (n-C12:0, periplasm), encoded by NMB0319 and NMB0182.
- ATP C10H12N5O13P3 [cytosol] + H2O [cytosol] + Phosphatidylglycerol (ditetradecanoyl, n-C14:0) [cytosol] → ADP C10H12N5O10P2 [cytosol] + H+ [cytosol] + Phosphatidylglycerol (ditetradecanoyl, n-C14:0) [periplasm] + Phosphate [cytosol]. Phosphatidylglycerol transport via ABC system (n-C14:0, periplasm), encoded by NMB0319 and NMB0182.
- H2O [cytosol] + ATP C10H12N5O13P3 [cytosol] + Phosphatidylglycerol (ditetradec-7-enoyl, n-C14:1) [cytosol] → Phosphate [cytosol] + H+ [cytosol] + ADP C10H12N5O10P2 [cytosol] + Phosphatidylglycerol (ditetradec-7-enoyl, n-C14:1) [periplasm]. Phosphatidylglycerol transport via ABC system (n-C14:1, periplasm), encoded by NMB0319 and NMB0182.
- H2O [cytosol] + ATP C10H12N5O13P3 [cytosol] + Phosphatidylglycerol (dihexadecanoyl, n-C16:0) [cytosol] → Phosphate [cytosol] + H+ [cytosol] + ADP C10H12N5O10P2 [cytosol] + Phosphatidylglycerol (dihexadecanoyl, n-C16:0) [periplasm]. Phosphatidylglycerol transport via ABC system (n-C16:0, periplasm), encoded by NMB0319 and NMB0182.
- Phosphatidylglycerol (dioctadecanoyl, n-C18:0) [cytosol] + H2O [cytosol] + ATP C10H12N5O13P3 [cytosol] → Phosphatidylglycerol (dioctadecanoyl, n-C18:0) [periplasm] + Phosphate [cytosol] + H+ [cytosol] + ADP C10H12N5O10P2 [cytosol]. Phosphatidylglycerol transport via ABC system (n-C18:0, periplasm), encoded by NMB0319 and NMB0182.
- Phosphatidylglycerophosphate (didodecanoyl, n-C12:0) [cytosol] + H2O [cytosol] + ATP C10H12N5O13P3 [cytosol] → Phosphate [cytosol] + Phosphatidylglycerophosphate (didodecanoyl, n-C12:0) [periplasm] + H+ [cytosol] + ADP C10H12N5O10P2 [cytosol]. Phosphatidylglycerophosphate transport via ABC system (n-C12:0, periplasm), encoded by NMB0319 and NMB0182.
- ATP C10H12N5O13P3 [cytosol] + H2O [cytosol] + Phosphatidylglycerophosphate (ditetradecanoyl, n-C14:0) [cytosol] → ADP C10H12N5O10P2 [cytosol] + H+ [cytosol] + Phosphatidylglycerophosphate (ditetradecanoyl, n-C14:0) [periplasm] + Phosphate [cytosol]. Phosphatidylglycerophosphate transport via ABC system (n-C14:0, periplasm), encoded by NMB0319 and NMB0182.
- H2O [cytosol] + ATP C10H12N5O13P3 [cytosol] + Phosphatidylglycerophosphate (ditetradec-7-enoyl, n-C14:1) [cytosol] → Phosphate [cytosol] + H+ [cytosol] + Phosphatidylglycerophosphate (ditetradec-7-enoyl, n-C14:1) [periplasm] + ADP C10H12N5O10P2 [cytosol]. Phosphatidylglycerophosphate transport via ABC system (n-C14:1, periplasm), encoded by NMB0319 and NMB0182.
- H2O [cytosol] + Phosphatidylglycerophosphate (dihexadecanoyl, n-C16:0) [cytosol] + ATP C10H12N5O13P3 [cytosol] → Phosphate [cytosol] + Phosphatidylglycerophosphate (dihexadecanoyl, n-C16:0) [periplasm] + H+ [cytosol] + ADP C10H12N5O10P2 [cytosol]. Phosphatidylglycerophosphate transport via ABC system (n-C16:0, periplasm), encoded by NMB0319 and NMB0182.
- Phosphatidylglycerophosphate (dioctadecanoyl, n-C18:0) [cytosol] + H2O [cytosol] + ATP C10H12N5O13P3 [cytosol] → Phosphate [cytosol] + Phosphatidylglycerophosphate (dioctadecanoyl, n-C18:0) [periplasm] + H+ [cytosol] + ADP C10H12N5O10P2 [cytosol]. Phosphatidylglycerophosphate transport via ABC system (n-C18:0, periplasm), encoded by NMB0319 and NMB0182.
- ATP C10H12N5O13P3 [cytosol] + L-Proline [periplasm] + H2O [cytosol] → ADP C10H12N5O10P2 [cytosol] + L-Proline [cytosol] + H+ [cytosol] + Phosphate [cytosol]. L-proline transport via ABC system (periplasm), encoded by (NMB0789 and NMB0788 and NMB0787) or (NMB1509 and NMB0696 and NMB1612).
- H+ [periplasm] + L-Proline [periplasm] ⇌ H+ [cytosol] + L-Proline [cytosol]. L-proline reversible transport via proton symport (periplasm), encoded by NMB1647 or NMB0194.
- ATP C10H12N5O13P3 [cytosol] + H2O [cytosol] + Putrescine [periplasm] → ADP C10H12N5O10P2 [cytosol] + H+ [cytosol] + Phosphate [cytosol] + Putrescine [cytosol]. Putrescine transport via ABC system (periplasm) (EC 3.6.3.31), encoded by NMB0612 and NMB0611 and (NMB0610 or NMB2042) and (NMB0462 or NMB0623 or NMB1594).
- ATP C10H12N5O13P3 [cytosol] + H2O [cytosol] + Spermidine [periplasm] → ADP C10H12N5O10P2 [cytosol] + H+ [cytosol] + Phosphate [cytosol] + Spermidine [cytosol]. Spermidine transport via ABC system (periplasm) (EC 3.6.3.31), encoded by NMB0612 and NMB0611 and (NMB0610 or NMB2042) and (NMB0462 or NMB0623 or NMB1594).
- Phosphoenolpyruvate [cytosol] + Sucrose C12H22O11 [periplasm] → Pyruvate [cytosol] + Sucrose 6-phosphate [cytosol]. Sucrose transport via PEP:Pyr  (periplasm), encoded by NMB2045 and NMB2044 and NMB0736.
- Protein disulfide isomerase II (oxidized) [periplasm] + Fused thiol:disulfide interchange protein (reduced) [cytosol] → Protein disulfide isomerase II (reduced) [periplasm] + Fused thiol:disulfide interchange protein (oxidized) [cytosol]. Thiol:disulfide reductase (DsbC), encoded by NMB0550 and NMB1519.
- Fused thiol:disulfide interchange protein (reduced) [cytosol] + Periplasmic disulfide isomerase/thiol-disulphide oxidase (oxidized) [periplasm] → Fused thiol:disulfide interchange protein (oxidized) [cytosol] + Periplasmic disulfide isomerase/thiol-disulphide oxidase (reduced) [periplasm]. Thiol:disulfide reductase (DsbG), encoded by NMB0550 and NMB1519.
- ATP C10H12N5O13P3 [cytosol] + H2O [cytosol] + Thiamin [periplasm] → ADP C10H12N5O10P2 [cytosol] + H+ [cytosol] + Phosphate [cytosol] + Thiamin [cytosol]. Thiamine transport via ABC system (periplasm), encoded by NMB2026 and NMB0041 and Orphan.
- ATP C10H12N5O13P3 [cytosol] + L-Threonine [periplasm] + H2O [cytosol] → ADP C10H12N5O10P2 [cytosol] + L-Threonine [cytosol] + H+ [cytosol] + Phosphate [cytosol]. L-threonine transport via ABC system (periplasm), encoded by (NMB0789 and NMB0788 and NMB0787) or (NMB1509 and NMB0696 and NMB1612).
- Sodium [periplasm] + L-Threonine [periplasm] ⇌ L-Threonine [cytosol] + Sodium [cytosol]. L-threonine efflux transport via proton antiport (periplasm), encoded by NMB2133.
- ATP C10H12N5O13P3 [cytosol] + L-Valine [periplasm] + H2O [cytosol] → ADP C10H12N5O10P2 [cytosol] + L-Valine [cytosol] + H+ [cytosol] + Phosphate [cytosol]. L-valine transport via ABC system (periplasm), encoded by (NMB0789 and NMB0788 and NMB0787) or (NMB1509 and NMB0696 and NMB1612).
- L-Valine [periplasm] + Sodium [periplasm] ⇌ L-Valine [cytosol] + Sodium [cytosol]. L-valine transport out via proton antiport (periplasm), encoded by NMB2133.
- H+ [periplasm] + Xanthine [periplasm] → H+ [cytosol] + Xanthine [cytosol]. Xanthine transport in via proton symport (periplasm), encoded by NMB0930 or NMB0428 or NMB2067.